Reaction: NADH + 20-oxo-leukotriene E4 + H(+) = 20-hydroxy-leukotriene E4 + NAD(+)
Mass and charge balanced.
Compounds:
- NADH (MNXM10; chebi:57945), C21H27N7O14P2, charge -2, SMILES NC(=O)C1=CN([C@@H]2O[C@H](COP(=O)([O-])OP(=O)([O-])OC[C@H]3O[C@@H](N4C=NC5=C4N=CN=C5N)[C@H](O)[C@@H]3O)[C@@H](O)[C@H]2O)C=CC1
- 20-oxo-leukotriene E4 (MNXM1371596; biggM:CE5994), C23H34NO6S, charge -1, SMILES [NH3+][C@H](CS[C@H](/C=C/C=C/C=C\C/C=C\CCCCC=O)[C@@H](O)CCCC(=O)[O-])C(=O)[O-]
- H(+) (MNXM1; mnx:PROTON), H, charge 1, SMILES [H+]
- 20-hydroxy-leukotriene E4 (MNXM735154; chebi:58584), C23H36NO6S, charge -1, SMILES [NH3+][C@@H](CS[C@H](/C=C/C=C/C=C\C/C=C\CCCCCO)[C@@H](O)CCCC(=O)[O-])C(=O)[O-]
- NAD(+) (MNXM8; chebi:57540), C21H26N7O14P2, charge -1, SMILES NC(=O)C1=CC=C[N+]([C@@H]2O[C@H](COP(=O)([O-])OP(=O)([O-])OC[C@H]3O[C@@H](N4C=NC5=C4N=CN=C5N)[C@H](O)[C@@H]3O)[C@@H](O)[C@H]2O)=C1

The same reaction in each source database:
- BiGG: H+ + Nicotinamide adenine dinucleotide - reduced + 20-oxo-leukotriene E4 = Nicotinamide adenine dinucleotide + 20-hydroxy-leukotriene E4(1-)
- VMH: Nicotinamide adenine dinucleotide + 20-hydroxy-leukotriene E4(1-) => h + Nicotinamide adenine dinucleotide - reduced + 20-oxo-leukotriene E4

Names: RE3551

Source identifiers: BiGG RE3551X, VMH RE3551X
MetaNetX MNXR103957
